Organism: Homo sapiens

Regulation collected from pathway and interaction resources:
TNFRSF8 (Tumor necrosis factor receptor superfamily member 8) acts on [this gene product] [DIP, HPMR, HPRD, Ramilowski2015, Wojtowicz2020; PMID 10768840, 8391931, 11754357]
CREB1 (Cyclic AMP-responsive element-binding protein 1) activates [this gene product] [SPIKE; PMID 20864035]
PSG4 (Pregnancy-specific beta-1-glycoprotein 4) acts on [this gene product] [Cellinker, Wojtowicz2020; PMID 32822567]
AR (Androgen receptor) regulates transcription of [this gene product] [HTRIdb; PMID 20610535]
FOXP3 (Forkhead box protein P3) regulates transcription of [this gene product] [HTRIdb; PMID 20554955]

Intercellular roles and location: adhesion, cell adhesion, cell surface, cell surface ligand, ecm, extracellular, ligand, plasma membrane, secreted, transmembrane, transmembrane predicted

Target: TNFSF8
Identifier: P32971
Protein name: Tumor necrosis factor ligand superfamily member 8